A KEGG ortholog group

[Reactions catalysed]
- Palmitoyl-CoA + L-Serine <=> 3-Dehydrosphinganine + CoA + CO2 (R01281)

[Pathways]
- Sphingolipid metabolism (map00600)
- Metabolic pathways (map01100)
- Sphingolipid signaling pathway (map04071)
- Autophagy - yeast (map04138)
- Cornified envelope formation (map04382)

[Modules]
- Ceramide biosynthesis (M00094)
- Sphingosine biosynthesis (M00099)

[Diseases]
- Amyotrophic lateral sclerosis (ALS) (H00058)
- Hereditary sensory and autonomic neuropathy (H00265)

[Functional classification]
- KEGG Orthology (KO) > Brite Hierarchies > Protein families: metabolism > Amino acid related enzymes
- Enzymes > 2. Transferases > 2.3  Acyltransferases > 2.3.1  Transferring groups other than aminoacyl groups > 2.3.1.50  serine C-palmitoyltransferase
- Amino acid related enzymes > Aminotransferase (transaminase) > Class II

The ortholog described above: serine palmitoyltransferase
KEGG ortholog K00654
Symbol: SPT, spt
EC: 2.3.1.50

[Genes in model organisms]
- Homo sapiens (human): SPTLC1, SPTLC3, SPTLC2
- Mus musculus (house mouse): Sptlc2, Sptlc3, Sptlc1
- Drosophila melanogaster (fruit fly): Spt-I, lace
- Caenorhabditis elegans (nematode): sptl-1, sptl-2, sptl-3
- Saccharomyces cerevisiae (budding yeast): LCB2, LCB1
- Arabidopsis thaliana (thale cress): SPT1, AT3G48790, LCB1, LCB2
- Rattus norvegicus (rat): Sptlc3, Sptlc1, Sptlc2
- Danio rerio (zebrafish): sptlc3, sptlc2a, sptlc1, sptlc2b
- Schizosaccharomyces pombe (fission yeast): lcb1, lcb2
- Oryza sativa japonica (Japanese rice): OsJ_04633, OsJ_04634, OsJ_04635, OsJ_08792, OsJ_10166, OsJ_30932, OsJ_34042

[Cross-references]
- COG: COG0156
- GO: 0004758

[References]
- Weiss B and Stoffel W. Human and murine serine-palmitoyl-CoA transferase--cloning, expression and characterization of the key enzyme in sphingolipid synthesis. Eur J Biochem 249:239-47 (1997) PMID:9363775
- Stankeviciute G et al. Convergent evolution of bacterial ceramide synthesis. Nat Chem Biol 18:305-312 (2022) doi:10.1038/s41589-021-00948-7
